# ModE regulon

Organism: Bordetella avium 197N
Source: RegPrecise 3
Regulator type: Transcription factor
Regulation mode: repressor (activator)
Size: 3 genes in 1 operons
Method: comparative genomics reconstruction; positions are relative to the first gene's start codon

Regulated operons:
- modA-modB-modC2. Site: ATCGTTATATACAAGGCTATATTTCGAT at -65 (score 6.8). Genes: modA (BAV2468): Molybdenum ABC transporter, periplasmic molybdenum-binding protein ModA (TC 3.A.1.8.1); modB (BAV2467): Molybdenum transport system permease protein ModB (TC 3.A.1.8.1); modC2 (BAV2466): Molybdenum transport ATP-binding protein ModC (TC 3.A.1.8.1).

Biological process: Molybdopterin biosynthesis
Effector: Molybdate
Regulator family: ModE
Regulator locus tag: BAV2465
Regulog: ModE - Alcaligenaceae
